Curated chemical-gene interactions, Comparative Toxicogenomics Database
Organism: Onychostoma barbatulum

The compound results in increased expression of mRNA:
- ESR1, ESR2 (PMID 17258427)

Compound: Estradiol (MeSH D004958)
